EC 1.7.7.1: ferredoxin-nitrite reductase (BRENDA) (part 2 of 3)

KM:
- 0.006 mM for oxidized ferredoxin; Spinacia oleracea [Mikami 1989]
- 0.0077 mM for reduced ferredoxin (substrate Leptolyngbya boryana ferredoxin mutant E94Q/E95Q, pH 7.5, 25°C); Synechocystis sp. [Sakakibara 2012]
- 0.0097 mM for reduced ferredoxin (substrate Leptolyngbya boryana ferredoxin, pH 7.5, 25°C); Synechocystis sp. [Sakakibara 2012]
- 0.01 mM for nitrite; Spinacia oleracea [Mikami 1989]
- 0.0173 mM for nitrite (cosubstrate Fdx2, pH 7.5, temperature not specified in the publication); Synechocystis sp. PCC 6803 [Terauchi 2009]
- 0.02 mM for oxidized ferredoxin; Arthrospira platensis [Yabuki 1985]
- 0.0213 mM for reduced ferredoxin (substrate Leptolyngbya boryana ferredoxin mutant D67N/D68N/D69N, pH 7.5, 25°C); Synechocystis sp. [Sakakibara 2012]
- 0.022 mM for oxidized ferredoxin; Phormidium laminosum [Arizmendi 1990b]
- 0.024 mM for oxidized ferredoxin; Chlamydomonas reinhardtii [Romero 1987]
- 0.025 mM for oxidized ferredoxin; Neopyropia yezoensis [Ide 1987]
- 0.025 mM for oxidized ferredoxin (ferredoxin from Spinacia oleracea); Spinacia oleracea [Back 1988]
- 0.0255 mM for nitrite (cosubstrate Fdx2, pH 7.5, temperature not specified in the publication); Chlamydomonas reinhardtii [Terauchi 2009]
- 0.027 mM for oxidized ferredoxin; Spinacia oleracea [Hirasawa-Soga 1981]
- 0.029 mM for nitrite (cosubstrate ferredoxin, pH 7.5, temperature not specified in the publication); Chlamydomonas reinhardtii [Terauchi 2009]
- 0.04 mM for nitrite; Phormidium laminosum [Arizmendi 1990b]
- 0.0415 mM for nitrite (cosubstrate ferredoxin, pH 7.5, temperature not specified in the publication); Synechocystis sp. PCC 6803 [Terauchi 2009]
- 0.0478 mM for reduced ferredoxin (substrate Leptolyngbya boryana ferredoxin mutant E31Q/E32Q/D36N, pH 7.5, 25°C); Synechocystis sp. [Sakakibara 2012]
- 0.063 mM for methyl viologen; Oryza sativa [Ida 1989]
- 0.069 mM for NADPH; Cyberlindnera jadinii [Sengupta 1996]
- 0.0746 mM for reduced ferredoxin (substrate maize ferredoxin, pH 7.5, 25°C); Synechocystis sp. [Sakakibara 2012]
- 0.08 mM for methyl viologen; Cyberlindnera jadinii [Sengupta 1996]
- 0.095 mM for nitrite (mutant G212S/L213T/Y214L/S217C/C220I/S221N, pH not specified in the publication, temperature not specified in the publication); Cyanidioschyzon merolae [Sekine 2017]
- 0.1 mM for methyl viologen; Spinacia oleracea [Hirasawa 1993]
- 0.1 mM for oxidized ferredoxin (40°C, pH 7.5); Chlorolobion braunii [Vigara 2002]
- 0.156 mM for nitrite (wild-type, pH 7.0, 30°C); Nicotiana tabacum [Nakano 2012]
- 0.2 mM for nitrite; Arthrospira platensis [Yabuki 1985]
- 0.215 mM for methyl viologen; Phormidium laminosum [Arizmendi 1990b]
- 0.226 mM for nitrite (mutant Q448K, pH 7.0, 30°C); Nicotiana tabacum [Nakano 2012]
- 0.237 mM for nitrite (truncated protein, residues 76-679, pH not specified in the publication, temperature not specified in the publication); Cyanidioschyzon merolae [Sekine 2017]
- 0.26 mM for methyl viologen (40°C, pH 7.5); Chlorolobion braunii [Vigara 2002]
- 0.277 mM for nitrite (mutant K449Q, pH 7.0, 30°C); Nicotiana tabacum [Nakano 2012]
- 0.28 mM for nitrite; Spinacia oleracea, Neopyropia yezoensis [Back 1988, Ide 1987]
- 0.3 mM for nitrite; Spinacia oleracea [Bellissimo 1995]
- 0.36 mM for nitrite; Oryza sativa [Ida 1989]
- 0.395 mM for nitrite (truncated protein, residues 19-731, pH not specified in the publication, temperature not specified in the publication); Cyanidioschyzon merolae [Sekine 2017]
- 0.4 mM for methyl viologen; Arthrospira platensis [Yabuki 1985]
- 0.587 mM for nitrite (wild-type, pH 7.0, 30°C); Nicotiana tabacum [Nakano 2012]
- 0.7 mM for nitrite (40°C, pH 7.5); Chlorolobion braunii [Vigara 2002]
- 0.76 mM for nitrite (mutant M175GK pH 7.0, 30°C); Nicotiana tabacum [Nakano 2012]
- 0.767 mM for nitrite (mutant M175E, pH 7.0, 30°C); Nicotiana tabacum [Nakano 2012]
- 0.91 mM for methyl viologen; Chlamydomonas reinhardtii [Romero 1987]
- 1.087 mM for nitrite (mutant M175G, pH 7.0, 30°C); Nicotiana tabacum [Nakano 2012]
- 1.9 mM for reduced methyl viologen (pH 7.0, 60°C); Haloferax mediterranei [Martínez-Espinosa 2001]
- 8.6 mM for nitrite (pH 7.0, 60°C); Haloferax mediterranei [Martínez-Espinosa 2001]

kcat:
- turnover number decreases about 20% after treatment with N-bromosuccinimide; Spinacia oleracea [Hirasawa 1994a]
- 1.35 s-1 for nitrite (cosubstrate ferredoxin, pH 7.5, temperature not specified in the publication); Chlamydomonas reinhardtii [Terauchi 2009]
- 1.77 s-1 for nitrite (mutant G212S/L213T/Y214L/S217C/C220I/S221N, pH not specified in the publication, temperature not specified in the publication); Cyanidioschyzon merolae [Sekine 2017]
- 10 s-1 for nitrite; Neopyropia yezoensis [Guerrero 1981]
- 101.4 s-1 for reduced ferredoxin (substrate Leptolyngbya boryana ferredoxin mutant E94Q/E95Q, pH 7.5, 25°C); Synechocystis sp. [Sakakibara 2012]
- 102 s-1 for nitrite (mutant M175GK pH 7.0, 30°C); Nicotiana tabacum [Nakano 2012]
- 107 s-1 for nitrite (mutant Q448K, pH 7.0, 30°C); Nicotiana tabacum [Nakano 2012]
- 110 s-1 for nitrite; Spinacia oleracea [Guerrero 1981]
- 138.2 s-1 for reduced ferredoxin (substrate Leptolyngbya boryana ferredoxin, pH 7.5, 25°C); Synechocystis sp. [Sakakibara 2012]
- 14.6 s-1 for nitrite (cosubstrate Fdx2, pH 7.5, temperature not specified in the publication); Chlamydomonas reinhardtii [Terauchi 2009]
- 178.3 s-1 for reduced ferredoxin (substrate Leptolyngbya boryana ferredoxin mutant D67N/D68N/D69N, pH 7.5, 25°C); Synechocystis sp. [Sakakibara 2012]
- 2.1 s-1 for nitrite (truncated protein, residues 19-731, pH not specified in the publication, temperature not specified in the publication); Cyanidioschyzon merolae [Sekine 2017]
- 200 s-1 for nitrite (wild-type, pH 7.0, 30°C); Nicotiana tabacum [Nakano 2012]
- 203.2 s-1 for reduced ferredoxin (substrate Leptolyngbya boryana ferredoxin mutant E31Q/E32Q/D36N, pH 7.5, 25°C); Synechocystis sp. [Sakakibara 2012]
- 227 s-1 for nitrite (mutant M175G, pH 7.0, 30°C); Nicotiana tabacum [Nakano 2012]
- 3.77 s-1 for nitrite (truncated protein, residues 76-679, pH not specified in the publication, temperature not specified in the publication); Cyanidioschyzon merolae [Sekine 2017]
- 480 s-1 for nitrite (cosubstrate Fdx2, pH 7.5, temperature not specified in the publication); Synechocystis sp. PCC 6803 [Terauchi 2009]
- 54 s-1 for nitrite; [Chlorella] fusca [Guerrero 1981]
- 666 s-1 for nitrite (cosubstrate ferredoxin, pH 7.5, temperature not specified in the publication); Synechocystis sp. PCC 6803 [Terauchi 2009]
- 73 s-1 for nitrite (wild-type, pH 7.0, 30°C); Nicotiana tabacum [Nakano 2012]
- 89 s-1 for nitrite; Cucurbita pepo [Guerrero 1981]
- 92 s-1 for nitrite (mutant K449Q, pH 7.0, 30°C); Nicotiana tabacum [Nakano 2012]
- 96 s-1 for nitrite (mutant M175E, pH 7.0, 30°C); Nicotiana tabacum [Nakano 2012]

kcat/KM:
- 125 mM-1 s-1 for nitrite (mutant M175E, pH 7.0, 30°C); Nicotiana tabacum [Nakano 2012]
- 13200 mM-1 s-1 for reduced ferredoxin (substrate Leptolyngbya boryana ferredoxin mutant E94Q/E95Q, pH 7.5, 25°C); Synechocystis sp. [Sakakibara 2012]
- 134 mM-1 s-1 for nitrite (mutant M175GK pH 7.0, 30°C); Nicotiana tabacum [Nakano 2012]
- 13900 mM-1 s-1 for nitrite (cosubstrate ferredoxin, pH 7.5, temperature not specified in the publication); Synechocystis sp. PCC 6803 [Terauchi 2009]
- 14200 mM-1 s-1 for reduced ferredoxin (substrate Leptolyngbya boryana ferredoxin, pH 7.5, 25°C); Synechocystis sp. [Sakakibara 2012]
- 208 mM-1 s-1 for nitrite (mutant M175G, pH 7.0, 30°C); Nicotiana tabacum [Nakano 2012]
- 27700 mM-1 s-1 for nitrite (cosubstrate Fdx2, pH 7.5, temperature not specified in the publication); Synechocystis sp. PCC 6803 [Terauchi 2009]
- 332 mM-1 s-1 for nitrite (mutant K449Q, pH 7.0, 30°C); Nicotiana tabacum [Nakano 2012]
- 341 mM-1 s-1 for nitrite (wild-type, pH 7.0, 30°C); Nicotiana tabacum [Nakano 2012]
- 4300 mM-1 s-1 for reduced ferredoxin (substrate Leptolyngbya boryana ferredoxin mutant E31Q/E32Q/D36N, pH 7.5, 25°C); Synechocystis sp. [Sakakibara 2012]
- 467 mM-1 s-1 for nitrite (wild-type, pH 7.0, 30°C); Nicotiana tabacum [Nakano 2012]
- 47 mM-1 s-1 for nitrite (cosubstrate ferredoxin, pH 7.5, temperature not specified in the publication); Chlamydomonas reinhardtii [Terauchi 2009]
- 473 mM-1 s-1 for nitrite (mutant Q448K, pH 7.0, 30°C); Nicotiana tabacum [Nakano 2012]
- 573 mM-1 s-1 for nitrite (cosubstrate Fdx2, pH 7.5, temperature not specified in the publication); Chlamydomonas reinhardtii [Terauchi 2009]
- 8400 mM-1 s-1 for reduced ferredoxin (substrate Leptolyngbya boryana ferredoxin mutant D67N/D68N/D69N, pH 7.5, 25°C); Synechocystis sp. [Sakakibara 2012]

Specific activity:
- activities in seedlings grown in dark and light; Zea mays [Datta 1999]
- activities under different growth conditions; Helianthus annuus [Cabello 1998]
- activity during a light/dark cycle; Chlamydomonas reinhardtii [Pajuelo 1995]
- activity in leaves and roots during a day/night cycle; Lotus japonicus [Orea 2001]
- 0.01 µmol/min/mg (The assay mixture contains 50 mM Tris-HCl (pH 7.5), 0.5 mM NaNO2, 1 mM methylviologen, and 50 ml of extract in a final volume of 0.9 ml. The reaction is started by the addition of 100 ml of 0.12 M Na2S2O4 dissolved in 0.2 M NaHCO3 and then incubated at 30°C for 60 min); Oryza sativa [Ozawa 2006]
- 100 µmol/min/mg; Spinacia oleracea [Bellissimo 1995]
- 107.8 µmol/min/mg; Spinacia oleracea [Vega 1977]
- 108 µmol/min/mg; Spinacia oleracea [Vega 1980]
- 120 µmol/min/mg (ferredoxin as electron donor); Spinacia oleracea [Hirasawa 1993]
- 135 µmol/min/mg (methyl viologen as electron donor); Spinacia oleracea [Hirasawa 1994a]
- 140 µmol/min/mg; Spinacia oleracea [Ida 1977]
- 15.8 µmol/min/mg (pH 7.0, 60°C); Haloferax mediterranei [Martínez-Espinosa 2001]
- 16.06 µmol/min/mg; Cyberlindnera jadinii [Sengupta 1996]
- 181 µmol/min/mg; Oryza sativa [Ida 1989]
- 188 µmol/min/mg (ferredoxin as electron donor); Spinacia oleracea [Hirasawa 1994a]
- 194 µmol/min/mg; Arthrospira platensis [Yabuki 1985]
- 196.8 µmol/min/mg; Spinacia oleracea [Hirasawa 1979]
- 207 µmol/min/mg; Spinacia oleracea [Ida 1986]
- 214.4 µmol/min/mg; Chlorolobion braunii [Vigara 2002]
- 3.25 µmol/min/mg; Spinacia oleracea [Ramirez 1966]
- 301.4 µmol/min/mg; Spinacia oleracea [Hirasawa-Soga 1982]
- 51.7 µmol/min/mg; [Chlorella] fusca [Zumft 1972]
- 53.4 µmol/min/mg; Vigna angularis [Ishiyama 1985c]
- 625 µmol/min/mg; Phormidium laminosum [Arizmendi 1990b]
- 85 µmol/min/mg; Cucurbita pepo [Hucklesby 1976]
- 89 µmol/min/mg; Chlamydomonas reinhardtii [Romero 1987]
- 90 µmol/min/mg (methyl viologen as electron donor); Spinacia oleracea [Hirasawa 1993]

Function:
- physiological function (assimilatory nitrite reductase); Haloferax mediterranei [Martínez-Espinosa 2001]
- physiological function (the abundance of NiR polypeptide is increased at least 15fold in nitrate-grown cells); Chlamydomonas reinhardtii [Terauchi 2009]

Expression:
- enzyme is constitutively expressed; Cyanidioschyzon merolae [Sekine 2017]

Localisation:
- chloroplast; Phormidium laminosum, Synechococcus elongatus PCC 7942 = FACHB-805, Spinacia oleracea, [Chlorella] fusca, Cucurbita pepo, Anabaena cylindrica, Dunaliella tertiolecta, Zea mays [Arizmendi 1990b, Vega 1980, Hirasawa 1979, Ramirez 1966, Datta 1999, Hirasawa 1994a, Hirasawa 1994b]
- particle-bound (chlorophyll-containing subcellular particle); Synechococcus elongatus PCC 7942 = FACHB-805 [Guerrero 1981]
- plastid stroma; Arabidopsis thaliana [Costa-Broseta 2020]
- soluble (exception: Anacystis); Synechococcus elongatus PCC 7942 = FACHB-805 [Guerrero 1981]

Source tissue:
- callus; Oryza sativa [Ozawa 2006]
- cotyledon (NiR 1 occurs in etiolated cotyledons, NiR2 is predominant in seedlings grown in light); Solanum lycopersicum [Migge 1998]
- cotyledon (cotyledon of 7 day old seedling); Helianthus annuus [Cabello 1998]
- leaf; Oryza sativa, Spinacia oleracea, Lotus japonicus, Nicotiana tabacum [Ida 1989, Vega 1980, Ida 1986, Hirasawa 1979, Ida 1977, Ramirez 1966, Dose 1997, Hirasawa 1993, Hirasawa 1998, Hirasawa 1994b, Orea 2001, Nakano 2012]
- leaf (7-days old seedlings); Zea mays [Datta 1999]
- root; Vigna angularis, Lotus japonicus, Nicotiana tabacum [Ishiyama 1985a, Orea 2001, Nakano 2012]
- root root of 8 day old seedling; Hordeum vulgare [Aslam 1997]
- seedling; Solanum lycopersicum [Debouba 2006]
- shoot (etiolated); Vigna angularis [Ishiyama 1985a, Ishiyama 1985c]
- shoot (green); Vigna angularis [Ishiyama 1985a]
- thallus; Neopyropia yezoensis [Ide 1987]

Post-translational modification:
- phosphoprotein (66 kDa subunit is phosphorylated); Cyberlindnera jadinii [Sengupta 1996]

Variants:
- C514S (almost complete loss of activity); Spinacia oleracea [Bellissimo 1995]
- C518S (almost complete loss of activity); Spinacia oleracea [Bellissimo 1995]
- G212S/L213T/Y214L/S217C/C220I/S221N (mutations mimic partially isoform SiRA); Cyanidioschyzon merolae [Sekine 2017]
- G513A (increased Km for nitrite compared to the wild type enzyme); Spinacia oleracea [Bellissimo 1995]
- G513E (loss of most of the activity); Spinacia oleracea [Bellissimo 1995]
- G513V (loss of most of the activity); Spinacia oleracea [Bellissimo 1995]
- G519A (68% activity of wild type enzyme); Spinacia oleracea [Bellissimo 1995]
- G519E (8% activity of wild type enzyme); Spinacia oleracea [Bellissimo 1995]
- G519V (9% activity of wild type enzyme); Spinacia oleracea [Bellissimo 1995]
- K449Q (mutation does not affect enzymatic activity); Nicotiana tabacum [Nakano 2012]
- M175E (the conformation of the Gln47 and Lys91 side-chains changes significantly. Compared with the conformation in wild-type, the Gln47 side-chain rotates about 120 degrees and the amino group in the Lys91 side-chain moves toward the side-chain of residue 175); Nicotiana tabacum [Nakano 2012]
- M175G (the conformation of the Gln47 and Lys91 side-chains changes significantly. Compared with the conformation in wild-type, the Gln47 side-chain rotates about 120 degrees and the amino group in the Lys91 side-chain moves toward the side-chain of residue 175); Nicotiana tabacum [Nakano 2012]
- M175K (the conformation of the Gln47 and Lys91 side-chains changes significantly. Compared with the conformation in wild-type, the Gln47 side-chain rotates about 120 degrees and the amino group in the Lys91 side-chain moves toward the side-chain of residue 175); Nicotiana tabacum [Nakano 2012]
- P515A (marginal loss of activity); Spinacia oleracea [Bellissimo 1995]
- P515S (marginal loss of activity); Spinacia oleracea [Bellissimo 1995]
- P515T (marginal loss of activity); Spinacia oleracea [Bellissimo 1995]
- Q448K (mutation had only a negligible effect on the overall fold of the protein. In addition, the mutation did not affect the hydrogen bond interaction at the distal position of the siroheme); Nicotiana tabacum [Nakano 2012]
- S217C (mutation mimics the corresponding residue in isoform SiRA, recovers sulfite reduction activity); Cyanidioschyzon merolae [Sekine 2017]
- various mutants that differ in enzymatic activity; Anabaena sp. [Curdt 2000]

Subunits:
- spinach: the native enzyme with a molecular weight of 85000 can be split into a modified form with a MW of 61000 that retains activity with the non-physiological electron-donor methyl viologen, but loses most of the ferredoxin-linked activity and an 24000 MW coupling protein fragment in which the ferredoxin-binding domain is located; Spinacia oleracea [Hirasawa 1985, Hirasawa-Soga 1982]
- x * 63700, calculated; Nicotiana tabacum [Nakano 2012]
- dimer (1 * 58000 + 1 * 66000, SDS-PAGE); Cyberlindnera jadinii [Sengupta 1996]
- dimer (1 * 63000 + 1 * 25000, SDS-PAGE); Chlamydomonas reinhardtii [Romero 1987]
- dimer (1 * 64000 + 1 * 35000, SDS-PAGE); Vigna angularis [Ishiyama 1985c]
- monomer; Spinacia oleracea, [Chlorella] fusca, Phormidium laminosum [Guerrero 1981, Arizmendi 1990a]
- monomer (1 * 54000 SDS-PAGE); Phormidium laminosum [Arizmendi 1990b]
- monomer (1 * 60000 SDS-PAGE); Oryza sativa [Ida 1989]
- monomer (1 * 63000 SDS-PAGE + mercaptoethanol); [Chlorella] fusca [Zumft 1972]
- monomer (1 * 63000, SDS-PAGE); Chlorolobion braunii [Vigara 2002]
- monomer (1 * 66000); Haloferax mediterranei [Martínez-Espinosa 2001]
- monomer (1 * 68000 SDS-PAGE); Vigna angularis [Ishiyama 1985a]
- monomer (SDS-PAGE); Spinacia oleracea [Ida 1986]
- x * 63000, SDS-PAGE; Chlamydomonas reinhardtii [Hirasawa 2010]

Molecular weight:
- the native enzyme with a MW of 85000 can be split into a modified form of a MW of 61000 that retains activity with the non-physiological electron-donor, methyl viologen but loses most of the ferredoxin-linked activity and an 24000 MW coupling protein fragment in which the ferredoxin-binding domain is located; Spinacia oleracea [Hirasawa 1985, Hirasawa-Soga 1982]
- 100000 Da (gel filtration); Vigna angularis [Ishiyama 1985c]
- 126000 Da (gel filtration, native enzyme); Cyberlindnera jadinii [Sengupta 1996]
- 25000 Da (1 * 63000 + 1 * 25000, SDS-PAGE); Chlamydomonas reinhardtii [Romero 1987]
- 35000 Da (1 * 64000 + 1 * 35000, SDS-PAGE); Vigna angularis [Ishiyama 1985c]
- 52000 Da (gel filtration); Arthrospira platensis [Yabuki 1985]
- 54000 Da (gel filtration); Phormidium laminosum [Arizmendi 1990b]
- 58000 Da (1 * 58000 + 1 * 66000, SDS-PAGE); Cyberlindnera jadinii [Sengupta 1996]
- 59000 Da (SDS-PAGE); Spinacia oleracea, Neopyropia yezoensis [Back 1988, Ide 1987]
- 59650 mass spectroscopy; Anabaena sp. [Curdt 2000]
- 60000 Da (SDS-PAGE); Oryza sativa [Ida 1989]
- 60000 Da (gel filtration); Spinacia oleracea [Vega 1977]
- 60000-63000 Da; Spinacia oleracea [Ida 1986, Ida 1977, Vega 1977]
- 60000-63000 Da (gel filtration, sedimentation equilibrium); Spinacia oleracea [Guerrero 1981]
- 61000 Da; Oryza sativa [Matsui 1990]
- 61000 Da (SDS-PAGE); Spinacia oleracea [Bellissimo 1995]
- 61000 Da (gel filtration); Oryza sativa [Ida 1989]
- 62000 Da (SDS-PAGE); Spinacia oleracea [Hirasawa 1993]
- 62000 Da (isoform NiR2, SDS-PAGE); Solanum lycopersicum [Migge 1998]
- 62690 Da (amino acid composition); Spinacia oleracea [Vega 1977]
- 63000 Da; Spinacia oleracea, [Chlorella] fusca, Cucurbita pepo, Neopyropia yezoensis [Guerrero 1981, Zumft 1969]
- 63000 Da (1 * 63000 + 1 * 25000, SDS-PAGE); Chlamydomonas reinhardtii [Romero 1987]
- 63000 Da (1 * 63000, SDS-PAGE); Chlorolobion braunii [Vigara 2002]
- 63000 Da (SDS-PAGE); Lotus japonicus, Chlamydomonas reinhardtii [Orea 2001, Pajuelo 1995]
- 63000 Da (gel filtration, SDS-PAGE); [Chlorella] fusca [Zumft 1972]
- 63000 Da (gel filtration, SDS-PAGE, sedimentation equilibrium); Spinacia oleracea [Ida 1986]
- 63000 Da (isoform NiR1, SDS-PAGE); Solanum lycopersicum [Migge 1998]
- 63000 x * 63000, SDS-PAGE; Chlamydomonas reinhardtii [Hirasawa 2010]
- 63700 Da (x * 63700, calculated); Nicotiana tabacum [Nakano 2012]
- 64000 Da (1 * 64000 + 1 * 35000, SDS-PAGE); Vigna angularis [Ishiyama 1985c]
- 64830 Da (calculated from amino acid composition); Lotus japonicus [Orea 2001]
- 66000 Da (1 * 58000 + 1 * 66000, SDS-PAGE); Cyberlindnera jadinii [Sengupta 1996]
- 66000 Da (1 * 66000); Haloferax mediterranei [Martínez-Espinosa 2001]
- 68000 Da (gel filtration, SDS-PAGE); Vigna angularis [Ishiyama 1985a]
- 69000 Da (native PAGE); Phormidium laminosum [Arizmendi 1990a]
- 74000 Da (gel filtration); Haloferax mediterranei [Martínez-Espinosa 2001]
- 86000 Da (gel filtration); Chlamydomonas reinhardtii, Spinacia oleracea [Romero 1987, Hirasawa-Soga 1981]

pH optimum:
- 6.5 (at 40°C); Haloferax mediterranei [Martínez-Espinosa 2001]
- 7-8; Spinacia oleracea, [Chlorella] fusca, Cucurbita pepo, Anabaena cylindrica, Dunaliella tertiolecta [Vega 1980]
- 7.1-7.8; Spinacia oleracea [Ramirez 1966]
- 7.3 (phosphate buffer); Phormidium laminosum [Arizmendi 1990b]
- 7.5; Spinacia oleracea, [Chlorella] fusca, Cucurbita pepo, Neopyropia yezoensis, Chlorolobion braunii [Guerrero 1981, Vigara 2002]
- 7.5 (at 60°C); Haloferax mediterranei [Martínez-Espinosa 2001]
- 7.5 (phosphate buffer); Cyberlindnera jadinii [Sengupta 1996]
- 7.6; Oryza sativa [Ida 1989]
- 7.6 (Tris-HCl buffer); Phormidium laminosum [Arizmendi 1990b]
- 7.7; Spinacia oleracea, Neopyropia yezoensis [Back 1988, Ide 1987, Hirasawa 1993]
- 7.8; Arthrospira platensis [Yabuki 1985]
- 8 (Tris buffer); Cyberlindnera jadinii [Sengupta 1996]

pH range:
- 6.8-8.3 (pH 6.8: about 75% of activity maximum, pH 8.3: about 70% of activity maximum); Spinacia oleracea [Ramirez 1966]
- 7.8-8.3 (appreciable amounts of activity at pH 7.8 and pH 8.3 in Tris buffer); Cyberlindnera jadinii [Sengupta 1996]

Temperature optimum:
- 30 °C; Cyberlindnera jadinii [Sengupta 1996]
- 40 °C; Chlorolobion braunii [Vigara 2002]
- 50 °C (increase of activity up to 50°C); Phormidium laminosum [Arizmendi 1990b]
- 60 °C (when measured in the presence of 3.3 M NaCl); Haloferax mediterranei [Martínez-Espinosa 2001]

pH stability:
- 7 (enzyme in crude extract is rapidly inactivated below pH 7); [Chlorella] fusca [Zumft 1972]

Thermal stability:
- 23 °C (1 h, pH 8.0, 75 mM Tris-HCl, stable); Spinacia oleracea [Stein Privalle 1985]
- 40 °C (stable); Spinacia oleracea [Vega 1980]
- 40 °C (thermostable up to 40°C); Phormidium laminosum [Arizmendi 1990b]
- 45 °C (instable after 5 min); [Chlorella] fusca [Zumft 1969]
- 60 °C (10 min, more than 95% loss of activity); Phormidium laminosum, Spinacia oleracea [Arizmendi 1990b, Vega 1980]

Stability:
- repetitive freezing and thawing or prolonged dialysis produces a loss of enzyme activity; Spinacia oleracea [Vega 1980]
- the stability of the enzyme depends on the salt concentration. The maximum stability is found in the presence of 3.6 M NaCl; Haloferax mediterranei [Martínez-Espinosa 2001]
- unstable in crude extracts and in solutions below pH 7; [Chlorella] fusca [Zumft 1972]
- when the enzyme is dialysed against a 50 mM phosphate buffer, pH 7.0, containing 20% glycerol, the enzyme can be stored for 2 weeks without any significant loss of activity; Haloferax mediterranei [Martínez-Espinosa 2001]

References:
[Guerrero 1981] Guerrero, M.G.; Vega, J.M.; Losada, M. The assimilatory nitrate-reducing system and its regulation (1981), Annu. Rev. Plant Physiol., 32, 169-204.
[Arizmendi 1990a] Arizmendi, J.M.; Serra, J.L. Composition of the ferredoxin-nitrite reductase from the cyanobacterium Phormidium laminosum (1990), Biochem. Soc. Trans., 18, 637-638.
[Arizmendi 1990b] Arizmendi, J.M.; Serra, J.L. Purification and some properties of the nitrite reductase from the cyanobacterium Phormidium laminosum (1990), Biochim. Biophys. Acta, 1040, 237-244.
[Ida 1989] Ida, S.; Iwagami, K.; Minobe, S. Purification and characterization of molecular and immunological properties of rice ferredoxin-nitrite reductase (1989), Agric. Biol. Chem., 53, 2777-2784.
[Mikami 1989] Mikami, B.; Ida, S. Spinach ferredoxin-nitrite reductase: characterization of catalytic activity and interaction of the enzyme with substrates (1989), J. Biochem., 105, 47-50.
[Back 1988] Back, E.; Burkhart, W.; Moyer, M.; Privalle, L.; Rothstein, S. Isolation of cDNA clones coding for spinach nitrite reductase: complete sequence and nitrate induction (1988), Mol. Gen. Genet., 212, 20-26.
[Ide 1987] Ide, T.; Tamura, G. Isolation and partial characterization of homogeneous nitrite reductase from a red alga, Porphyra yezoensis (1987), Agric. Biol. Chem., 51, 3391-3393.
[Romero 1987] Romero, L.C.; Galvan, F.; Vega, J.M. Purification and properties of the siroheme-containing ferredoxin-nitrite reductase from Chlamydomonas reinhardtii (1987), Biochim. Biophys. Acta, 914, 55-63.
[Vega 1980] Vega, J.M.; Cardenas, J.; Losada, M. Ferredoxin-nitrite reductase (1980), Methods Enzymol., 69, 255-270.
[Matsui 1990] Matsui, J.; Takeba, G.; Ida, S. Molecular cloning and partial amino acid sequence of rice ferredoxin-nitrite reductase (1990), Agric. Biol. Chem., 54, 3069-3071.
[Ida 1986] Ida, S.; Mikami, B. Spinach ferredoxin-nitrite reductase: a purification procedure and characterization of chemical properties (1986), Biochim. Biophys. Acta, 871, 167-176.
[Stein Privalle 1985] Stein Privalle, L.; Privalle, C.T.; Leonardy, N.J.; Kamin, H. Interactions between spinach ferredoxin-nitrite reductase and its substrates. Evidence for the specificity of ferredoxin (1985), J. Biol. Chem., 260, 14344-14350.
[Ishiyama 1985a] Ishiyama, Y.; Shinoda, I.; Fukushima, K.; Tamura, G. Some properties of ferredoxin-nitrite reductase from green shoots of bean and an immunological comparison with nitrite reductase from roots and etiolated shoots (1985), Plant Sci., 39, 89-95.
[Yabuki 1985] Yabuki, Y.; Mori, E.; Tamura, G. Nitrite reductase in the cyanobacterium Spirulina plantensis (1985), Agric. Biol. Chem., 49, 3061-3062.
[Hucklesby 1976] Hucklesby, D.P.; James, D.M.; Banwell, M.J.; Hewitt, E.J. Properties of nitrite reductase from Cucurbita pepo (1976), Phytochemistry, 15, 599-603.
[Hirasawa 1979] Hirasawa, M.; Tamura, G. Purification of ferredoxin-dependent nitrite reductase from spinach leaves (1979), Agric. Biol. Chem., 43, 659-661.
[Ida 1977] Ida, S. Purification to homogeneity of spinach nitrite reductase by ferredoxin-sepharose affinity chromatography (1977), J. Biochem., 82, 915-918.
[Zumft 1969] Zumft, W.G.; Paneque, A.; Aparicio, P.J.; Losada, M. Mechanism of nitrate reduction in Chlorella (1969), Biochem. Biophys. Res. Commun., 36, 980-986.
[Hirasawa 1985] Hirasawa, M.; Knaff, D.B. Interaction of ferredoxin-linked nitrite reductase with ferredoxin (1985), Biochim. Biophys. Acta, 830, 173-180.
[Ishiyama 1985c] Ishiyama, Y.; Tamura, G. Isolation and partial characterization of homogenous nitrite reductase from etiolated bean shoots (Phaseolus angularis W.F. Wight) (1985), Plant Sci. Lett., 37, 251-256.
[Hirasawa-Soga 1981] Hirasawa-Soga, M.; Tamura, G. Some properties of ferredoxin-nitrite reductase from Spinacia oleracea (1981), Agric. Biol. Chem., 45, 1615-1620.
[Hirasawa-Soga 1982] Hirasawa-Soga, M.; Horie, S.; Tamura, G. Further characterization of ferredoxin nitrite reductase and the relationship between the enzyme and methyl viologen-dependent nitrite reductase (1982), Agric. Biol. Chem., 46, 1319-1328.
[Vega 1977] Vega, J.M.; Kamin, H. Spinach nitrite reductase. Purification and properties of a siroheme-containing iron-sulfur enzyme (1977), J. Biol. Chem., 252, 896-909.
[Zumft 1972] Zumft, W.G. Ferredoxin:nitrite oxidoreductase from Chlorella. Purification and properties (1972), Biochim. Biophys. Acta, 276, 363-375.
[Ramirez 1966] Ramirez, J.M.; Del Campo, F.F.; Paneque, A.; Losada, M. Ferredoxin-nitrite reductase from spinach (1966), Biochim. Biophys. Acta, 118, 58-71.
[Aslam 1997] Aslam, M.; Travis, R.L.; Rains, D.W.; Huffaker, R.C. Differential effect of ammonium on the induction of nitrate and nitrite reductase activities in roots of barley (Hordeum vulgare) seedlings (1997), Physiol. Plant., 101, 612-619.
[Bellissimo 1995] Bellissimo, D.B.; Privalle, L.S. Expression of spinach nitrite reductase in Escherichia coli: site-directed mutagenesis of predicted active site amino acids (1995), Arch. Biochem. Biophys., 323, 155-163.
[Cabello 1998] Cabello, P.; De La Haba, P.; Gonzalez-Fontes, A.; Maldonado, J.M. Induction of nitrate reductase, nitrite reductase, and glutamine synthetase isoforms in sunflower cotyledons as affected by nitrate, light, and plastid integrity (1998), Protoplasma, 201, 1-7.
[Curdt 2000] Curdt, I.; Singh, B.B.; Jakoby, M.; Hachtel, W.; Bohme, H. Identification of amino acid residues of nitrite reductase from Anabaena sp. PCC 7120 involved in ferredoxin binding (2000), Biochim. Biophys. Acta, 1543, 60-68.
[Datta 1999] Datta, R.; Sharma, R. Temporal and spatial regulation of nitrate reductase and nitrite reductase in greening maize leaves (1999), Plant Sci., 144, 77-83.
[Dose 1997] Dose, M.M.; Hirasawa, M.; Kleis-Sanfrancisco, S.; Lew, E.L.; Knaff, D.B. The ferredoxin-binding site of ferredoxin:nitrite oxidoreductase. Differential chemical modification of the free enzyme and its complex with ferredoxin (1997), Plant Physiol., 114, 1047-1053.
[Hirasawa 1993] Hirasawa, M.; de Best, J.H.; Knaff, D.B. The effect of lysine- and arginine-modifying reagents on spinach ferredoxin:nitrite oxidoreductase (1993), Biochim. Biophys. Acta, 1140, 304-312.
[Hirasawa 1998] Hirasawa, M.; Dose, M.M.; Kleis-SanFrancisco, S.; Hurley, J.K.; Tollin, G.; Knaff, D.B. A conserved tryptophan at the ferredoxin-binding site of ferredoxin:nitrite oxidoreductase (1998), Arch. Biochem. Biophys., 354, 95-101.
[Hirasawa 1994a] Hirasawa, M.; Proske, P.A.; Knaff, D.B. The role of tryptophan in the reaction catalyzed by spinach ferredoxin-dependent nitrite reductase (1994), Biochim. Biophys. Acta, 1187, 80-88.
[Hirasawa 1994b] Hirasawa, M.; Tollin, G.; Salamon, Z.; Knaff, D.B. Transient kinetic and oxidation-reduction studies of spinach ferredoxin:nitrite oxidoreductase (1994), Biochim. Biophys. Acta, 1185, 336-345.
[Migge 1998] Migge, A.; Carrayol, E.; Hirel, B.; Lohmann, M.; Meya, G.; Becker, T.W. Two nitrite reductase isoforms are present in tomato cotyledons and are regulated differently by UV-A or UV-B light and during plant development (1998), Planta, 207, 229-234.
[Orea 2001] Orea, A.; Pajuelo, P.; Pajuelo, E.; Marquez, A.J.; Romero, J.M. Characterisation and expression studies of a root cDNA encoding for ferredoxin-nitrite reductase from Lotus japonicus (2001), Physiol. Plant., 113, 193-202.
[Pajuelo 1995] Pajuelo, E.; Pajuelo, P.; Clemente, M.T.; Marquez, A.J. Regulation of the expression of ferredoxin-nitrite reductase in synchronous cultures of Chlamydomonas reinhardtii (1995), Biochim. Biophys. Acta, 1249, 72-78.
[Sengupta 1996] Sengupta, S.; Shaila, M.S.; Rao, G.R. Purification and characterization of assimilatory nitrite reductase from Candida utilis (1996), Biochem. J., 317, 147-155.
[Vigara 2002] Vigara, J.; Garcia-Sanchez, M.I.; Garbayo, I.; Vilchez, C.; Vega, J.M. Purification and characterization of ferredoxin-nitrite reductase from the eukaryotic microalga Monoraphidium braunii (2002), Plant Physiol. Biochem., 40, 401-405.
[Debouba 2006] Debouba, M.; Gouia, H.; Valadier, M.H.; Ghorbel, M.H.; Suzuki, A. Salinity-induced tissue-specific diurnal changes in nitrogen assimilatory enzymes in tomato seedlings grown under high or low nitrate medium (2006), Plant Physiol. Biochem., 44, 409-419.
[Ozawa 2006] Ozawa, K.; Kawahigashi, H. Positional cloning of the nitrite reductase gene associated with good growth and regeneration ability of calli and establishment of a new selection system for Agrobacterium-mediated transformation in rice (Oryza sativa L.) (2006), Plant Sci., 170, 384-393.
[Sakakibara 2012] Sakakibara, Y.; Kimura, H.; Iwamura, A.; Saitoh, T.; Ikegami, T.; Kurisu, G.; Hase, T. A new structural insight into differential interaction of cyanobacterial and plant ferredoxins with nitrite reductase as revealed by NMR and X-ray crystallographic studies (2012), J. Biochem., 151, 483-492.
[Hirasawa 2010] Hirasawa, M.; Tripathy, J.; Sommer, F.; Somasundaram, R.; Chung, J.; Nestander, M.; Kruthiventi, M.; Zabet-Moghaddam, M.; Johnson, M.; Merchant, S.; Allen, J.; Knaff, D. Enzymatic properties of the ferredoxin-dependent nitrite reductase from Chlamydomonas reinhardtii. Evidence for hydroxylamine as a late intermediate in ammonia production (2010), Photosynth. Res., 103, 67-77.
[Nakano 2012] Nakano, S.; Takahashi, M.; Sakamoto, A.; Morikawa, H.; Katayanagi, K. Structure-function relationship of assimilatory nitrite reductases from the leaf and root of tobacco based on high-resolution structures (2012), Protein Sci., 21, 383-395.
[Martínez-Espinosa 2001] Martínez-Espinosa, R.M.; Marhuenda-Egea, F.C.; Bonete, M.J. Purification and characterisation of a possible assimilatory nitrite reductase from the halophile archaeon Haloferax mediterranei (2001), FEMS Microbiol. Lett., 196, 113-118.
[Sekine 2017] Sekine, K.; Moriyama, T.; Kim, J.; Hase, T.; Sato, N. Characterization of two ferredoxin-dependent sulfite reductases having different substrate specificity in the red alga Cyanidioschyzon merolae (2017), J. Biochem., 162, 37-43 .
[Terauchi 2009] Terauchi, A.M.; Lu, S.-F.; Zaffagnini, M.; Tappa, S.; Hirasawa, M.; Tripathy, J.N.; Knaff, D.B.; Farmer, P.J.; Lemaire, S.D.; Hase, T.; Merchant, S.S. Pattern of expression and substrate specificity of chloroplast ferredoxins from Chlamydomonas reinhardtii (2009), J. Biol. Chem., 284, 25867-25878 .
[Costa-Broseta 2020] Costa-Broseta, A.; Castillo, M.; Leon, J. Nitrite reductase 1 is a target of nitric oxide-mediated post-translational modifications and controls nitrogen flux and growth in Arabidopsis (2020), Int. J. Mol. Sci., 21, 7270 .